Automatic matches of the figure's words to Homo sapiens gene names (unchecked): XBP1, ATF4, TRAF2, EIF2A, ATF6

Caption: Mammalian unfolded protein response (UPR) pathways. The UPR is triggered by several events, including protein unfolding/misfolding, hypoxia, low adenosine triphosphate levels, ER calcium depletion, and protein/sterol over-expression, causing dissociation of 78 kDa glucose-regulated protein (GRP78) from the three UPR sensors, (A) inositol-requiring enzyme 1α (IRE1α), (B) protein kinase RNA-like endoplasmic reticulum kinase (PERK), and (C) activating transcription factor-6 (ATF6). Activated IRE1α undergoes dimerization and autophosphorylation to generate endogenous RNase activity; in turn, this is responsible for splice truncation of X-box binding protein 1 (XBP1S) mRNA. Additionally, IRE1α may also activate the extrinsic apoptosis pathway, in which tumor necrosis factor (TNF) receptor-associated factor 2 (TRAF2)-dependent downstream activation of c-Jun N-terminal kinase (JNK) and caspase-12 takes place. Once activated, PERK undergoes homodimerisation and autophosphorylation to activate eukaryotic translation initiation factor 2 (eIF2α). In turn, this induces ATF4 expression. Separately, dissociation of GRP78, allows ATF6 processing by the Golgi complex, where proteases S1P and S2P cleave an active 50 kDa (p50) ATF6 domain that is free to translocate to the nucleus. Xbp1s, ATF4 and ATF6, as well as other unlisted factors, are responsible for three dominant cell responses to UPR. The folding pathway induces increased expression of molecular chaperones, including GRP78, assisting in compensatory ER protein folding. Alternatively, the cell may respond by increasing ER-associated protein degradation (ERAD) pathway, whereby gene products target and degrade unfolded proteins in the ER. Prolonged UPR results in the activation of the intrinsic apoptosis pathway; this ATF6 and ATF4-dependent process induces C/EBP-homologous protein (CHOP) expression. In turn, CHOP inhibits B-cell lymphoma 2 and induces apoptosis.
Paper: NASH is an Inflammatory Disorder: Pathogenic, Prognostic and Therapeutic Implications. Geoffrey C. Farrell, et al. Gut Liver. 2012 Apr;6(2):149-171. PMC3343154, Fig. 3
Pathway figure: Mammalian unfolded protein response (UPR) pathways
